Pathway figure: Redox Control in Acute Lymphoblastic Leukemia: From Physiology to Pathology and Therapeutic Opportunities
Paper: Redox Control in Acute Lymphoblastic Leukemia: From Physiology to Pathology and Therapeutic Opportunities. Yongfeng Chen, et al. Cells. 2021 May;10(5):1218. PMC8155968, F2
Candidate Homo sapiens genes, from OCR of the figure and alias matching: PTEN, MTOR, IL7R, CCND1

Caption: Activated oxidative stress signaling pathways involved in the pathogenesis of ALL. Increases in oncogene-, chemical drug-, or radiation-induced ROS production or abnormal expression of relevant genes leads to activation of three major oxidative stress signaling pathways, PI3K, MEK, and JAK, thus promoting the differentiation and proliferation of leukemia cells. Additionally, activation of oxidative stress signaling pathways promotes mitochondrial ROS production through enhanced oxidative metabolism, which further activates the three oxidative stress signaling pathways, thereby forming a positive feedback signaling pathway. A series of mechanisms in leukemia cells prevent excessive ROS production, thus avoiding cell injury or death (see the text for details). This figure was drawn based on existing research data; its accuracy and more precise signaling mechanisms must be confirmed and supplemented by extensive, in-depth studies. mitoKATP, mitochondrial ATP-sensitive K+ channel.
